dimethyl succinate
Rattus norvegicus, Comparative Toxicogenomics Database, MeSH C056451

Dimethyl succinate results in increased activity of protein:
- Dio2 (PMID 17615150)
